Fatty acid metabolism in Cavia porcellus (Guinea pig)

Class: Lipid metabolism

Member: Cytochrome P450 1A1, gene CYP1A1, UniProt Q06367, EC 1.14.14.1, 4.2.1.152
  an alcohol + oxidized [NADPH--hemoprotein reductase] + H2O + H(+) => an organic molecule + reduced [NADPH--hemoprotein reductase] + O2 [RHEA:17149]
  estrone + reduced [NADPH--hemoprotein reductase] + O2 => 2-hydroxyestrone + oxidized [NADPH--hemoprotein reductase] + H2O + H(+) [RHEA:47208]
  estrone + reduced [NADPH--hemoprotein reductase] + O2 => 4-hydroxyestrone + oxidized [NADPH--hemoprotein reductase] + H2O + H(+) [RHEA:47292]
  estrone + reduced [NADPH--hemoprotein reductase] + O2 => 6alpha-hydroxyestrone + oxidized [NADPH--hemoprotein reductase] + H2O + H(+) [RHEA:47308]
  estrone + reduced [NADPH--hemoprotein reductase] + O2 => 15alpha-hydroxyestrone + oxidized [NADPH--hemoprotein reductase] + H2O + H(+) [RHEA:47312]
  estrone + reduced [NADPH--hemoprotein reductase] + O2 => 16alpha-hydroxyestrone + oxidized [NADPH--hemoprotein reductase] + H2O + H(+) [RHEA:47204]
  17beta-estradiol + reduced [NADPH--hemoprotein reductase] + O2 => 2-hydroxy-17beta-estradiol + oxidized [NADPH--hemoprotein reductase] + H2O + H(+) [RHEA:47212]
  17beta-estradiol + reduced [NADPH--hemoprotein reductase] + O2 => 4-hydroxy-17beta-estradiol + oxidized [NADPH--hemoprotein reductase] + H2O + H(+) [RHEA:47280]
  17beta-estradiol + reduced [NADPH--hemoprotein reductase] + O2 => 6alpha-hydroxy-17beta-estradiol + oxidized [NADPH--hemoprotein reductase] + H2O + H(+) [RHEA:47284]
  17beta-estradiol + reduced [NADPH--hemoprotein reductase] + O2 => 7alpha-hydroxy-17beta-estradiol + oxidized [NADPH--hemoprotein reductase] + H2O + H(+) [RHEA:47288]
  17beta-estradiol + reduced [NADPH--hemoprotein reductase] + O2 => 15alpha-hydroxy-17beta-estradiol + oxidized [NADPH--hemoprotein reductase] + H2O + H(+) [RHEA:47276]
  (5Z,8Z,11Z)-eicosatrienoate + reduced [NADPH--hemoprotein reductase] + O2 => 19-hydroxy-(5Z,8Z,11Z)-eicosatrienoate + oxidized [NADPH--hemoprotein reductase] + H2O + H(+) [RHEA:50076]
  (5Z,8Z,11Z,14Z)-eicosatetraenoate + reduced [NADPH--hemoprotein reductase] + O2 => 16-hydroxy-(5Z,8Z,11Z,14Z)-eicosatetraenoate + oxidized [NADPH--hemoprotein reductase] + H2O + H(+) [RHEA:49972]
  (5Z,8Z,11Z,14Z)-eicosatetraenoate + reduced [NADPH--hemoprotein reductase] + O2 => 17-hydroxy-(5Z,8Z,11Z,14Z)-eicosatetraenoate + oxidized [NADPH--hemoprotein reductase] + H2O + H(+) [RHEA:49968]
  (5Z,8Z,11Z,14Z)-eicosatetraenoate + reduced [NADPH--hemoprotein reductase] + O2 => 18-hydroxy-(5Z,8Z,11Z,14Z)-eicosatetraenoate + oxidized [NADPH--hemoprotein reductase] + H2O + H(+) [RHEA:39811]
  (5Z,8Z,11Z,14Z)-eicosatetraenoate + reduced [NADPH--hemoprotein reductase] + O2 => 19-hydroxy-(5Z,8Z,11Z,14Z)-eicosatetraenoate + oxidized [NADPH--hemoprotein reductase] + H2O + H(+) [RHEA:39759]
  (5Z,8Z,11Z,14Z,17Z)-eicosapentaenoate + reduced [NADPH--hemoprotein reductase] + O2 => 19-hydroxy-(5Z,8Z,11Z,14Z,17Z)-eicosapentaenoate + oxidized [NADPH--hemoprotein reductase] + H2O + H(+) [RHEA:39787]
  (5Z,8Z,11Z,14Z)-eicosatetraenoate + reduced [NADPH--hemoprotein reductase] + O2 => (8R,9S)-epoxy-(5Z,11Z,14Z)-eicosatrienoate + oxidized [NADPH--hemoprotein reductase] + H2O + H(+) [RHEA:49884]
  (5Z,8Z,11Z,14Z)-eicosatetraenoate + reduced [NADPH--hemoprotein reductase] + O2 => (11R,12S)-epoxy-(5Z,8Z,14Z)-eicosatrienoate + oxidized [NADPH--hemoprotein reductase] + H2O + H(+) [RHEA:49880]
  (5Z,8Z,11Z,14Z)-eicosatetraenoate + reduced [NADPH--hemoprotein reductase] + O2 => (14S,15R)-epoxy-(5Z,8Z,11Z)-eicosatrienoate + oxidized [NADPH--hemoprotein reductase] + H2O + H(+) [RHEA:49856]
  (5Z,8Z,11Z,14Z)-eicosatetraenoate + reduced [NADPH--hemoprotein reductase] + O2 => (14R,15S)-epoxy-(5Z,8Z,11Z)-eicosatrienoate + oxidized [NADPH--hemoprotein reductase] + H2O + H(+) [RHEA:49860]
  (5Z,8Z,11Z,14Z,17Z)-eicosapentaenoate + reduced [NADPH--hemoprotein reductase] + O2 => (17R,18S)-epoxy-(5Z,8Z,11Z,14Z)-eicosatetraenoate + oxidized [NADPH--hemoprotein reductase] + H2O + H(+) [RHEA:39779]
  (4Z,7Z,10Z,13Z,16Z,19Z)-docosahexaenoate + reduced [NADPH--hemoprotein reductase] + O2 => (19S,20R)-epoxy-(4Z,7Z,10Z,13Z,16Z)-docosapentaenoate + oxidized [NADPH--hemoprotein reductase] + H2O + H(+) [RHEA:52124]
  (4Z,7Z,10Z,13Z,16Z,19Z)-docosahexaenoate + reduced [NADPH--hemoprotein reductase] + O2 => (19R,20S)-epoxy-(4Z,7Z,10Z,13Z,16Z)-docosapentaenoate + oxidized [NADPH--hemoprotein reductase] + H2O + H(+) [RHEA:52120]
  all-trans-retinol + reduced [NADPH--hemoprotein reductase] + O2 => all-trans-retinal + oxidized [NADPH--hemoprotein reductase] + 2 H2O + H(+) [RHEA:42092]
  all-trans-retinal + reduced [NADPH--hemoprotein reductase] + O2 => all-trans-retinoate + oxidized [NADPH--hemoprotein reductase] + H2O + 2 H(+) [RHEA:42088]
  (13S)-hydroperoxy-(9Z,11E)-octadecadienoate => 13-oxo-(9Z,11E)-octadecadienoate + H2O [RHEA:48716]
  (12S)-hydroperoxy-(5Z,8Z,10E,14Z)-eicosatetraenoate => 12-oxo-(5Z,8Z,10E,14Z)-eicosatetraenoate + H2O [RHEA:37947]
  (15S)-hydroperoxy-(5Z,8Z,11Z,13E)-eicosatetraenoate => 15-oxo-(5Z,8Z,11Z,13E)-eicosatetraenoate + H2O [RHEA:48636]
  (5S)-hydroperoxy-(6E,8Z,11Z,14Z)-eicosatetraenoate => 5-oxo-(6E,8Z,11Z,14Z)-eicosatetraenoate + H2O [RHEA:48632]
  Cofactors: heme
  Location: Endoplasmic reticulum membrane; Peripheral membrane protein. Mitochondrion inner membrane; Peripheral membrane protein. Microsome membrane; Peripheral membrane protein. Cytoplasm
  Evidence for the pathway: by similarity
Member: N-acylethanolamine-hydrolyzing acid amidase, gene NAAA, UniProt H0VCJ6, EC 3.5.1.60, 3.5.1.23
  N-hexadecanoylethanolamine + H2O => ethanolamine + hexadecanoate [RHEA:45064]
  an N-(long-chain fatty acyl)ethanolamine + H2O => a long-chain fatty acid + ethanolamine [RHEA:17505]
  N-dodecanoylethanolamine + H2O => dodecanoate + ethanolamine [RHEA:45456]
  N-tetradecanoylethanolamine + H2O => tetradecanoate + ethanolamine [RHEA:45452]
  an N-acylsphing-4-enine + H2O => sphing-4-enine + a fatty acid [RHEA:20856]
  N-hexadecanoylsphing-4-enine + H2O => sphing-4-enine + hexadecanoate [RHEA:38891]
  N-dodecanoylsphing-4-enine + H2O => dodecanoate + sphing-4-enine [RHEA:41291]
  Location: Lysosome. Membrane; Peripheral membrane protein
  Function: Degrades bioactive fatty acid amides to their corresponding acids, with the following preference: N-palmitoylethanolamine > N-myristoylethanolamine > N-stearoylethanolamine > N-oleoylethanolamine > N-linoleoylethanolamine > N-arachidonoylethanolamine.
  Evidence for the pathway: by similarity
